Menaquinone biosynthesis in Roseobacter denitrificans (strain ATCC 33942 / OCh 114) (Erythrobacter sp. (strain OCh 114)) (Roseobacter denitrificans)

Class: Quinol/quinone metabolism

Sub-pathway: menaquinol from 1,4-dihydroxy-2-naphthoate
Step 2 of 2: Ubiquinone/menaquinone biosynthesis C-methyltransferase UbiE, gene ubiE (RD1_0203), UniProt Q16DL1, EC 2.1.1.163, 2.1.1.201
  a 2-demethylmenaquinol + S-adenosyl-L-methionine = a menaquinol + S-adenosyl-L-homocysteine + H(+) [RHEA:42640]
  a 2-methoxy-6-(all-trans-polyprenyl)benzene-1,4-diol + S-adenosyl-L-methionine = a 5-methoxy-2-methyl-3-(all-trans-polyprenyl)benzene-1,4-diol + S-adenosyl-L-homocysteine + H(+) [RHEA:28286]
  Function: Methyltransferase required for the conversion of demethylmenaquinol (DMKH2) to menaquinol (MKH2) and the conversion of 2-polyprenyl-6-methoxy-1,4-benzoquinol (DDMQH2) to 2-polyprenyl-3-methyl-6-methoxy-1,4-benzoquinol (DMQH2).
  Evidence for the pathway: by sequence model
